Relations of Homo sapiens MNX1-AS1 in Comparative Toxicogenomics Database, through Pathway Commons

MNX1-AS1 is affected by cisplatin [PMID 27392435].